pinosylvin synthase
EC 2.3.1.146
Class: Transferases > Acyltransferases > Transferring groups other than aminoacyl groups
Systematic name: malonyl-CoA:cinnamoyl-CoA malonyltransferase (cyclizing)
Also called: stilbene synthase (ambiguous); pine stilbene synthase (ambiguous)

## Reaction
3 malonyl-CoA + cinnamoyl-CoA = 4 CoA + pinosylvin + 4 CO2

## Reactions in KEGG
3 Malonyl-CoA + Cinnamoyl-CoA <=> 4 CoA + Pinosylvin + 4 CO2 (R02505)

## Substrates
malonyl-CoA; cinnamoyl-CoA

## Products
CoA; pinosylvin; CO2

## Pathways
Stilbenoid, diarylheptanoid and gingerol biosynthesis (map00945)
Biosynthesis of secondary metabolites (map01110)

## Comment
Not identical with EC 2.3.1.74 (naringenin-chalcone synthase) or EC 2.3.1.95 (trihydroxystilbene synthase).

## Orthologs
pinosylvin synthase (STS, K13231)

## History
EC 2.3.1.146 created 1992

## References
Gehlert R et al. Stilbene synthase from seedlings of Pinus sylvestris - purification and induction in response to fungal infection. Mol Plant-Microbe Interaction 3:444-449 (1990)
